Protein ubiquitination in Schizosaccharomyces pombe (strain 972 / ATCC 24843) (Fission yeast)

Class: Protein modification

Member: Putative E3 ubiquitin-protein ligase C36B7.05c, gene SPBC36B7.05c, UniProt Q9HGN5, EC 2.3.2.27
  S-ubiquitinyl-[E2 ubiquitin-conjugating enzyme]-L-cysteine + [acceptor protein]-L-lysine = [E2 ubiquitin-conjugating enzyme]-L-cysteine + N(6)-ubiquitinyl-[acceptor protein]-L-lysine.
  Location: Cytoplasm. Nucleus. Endosome membrane; Peripheral membrane protein. Vacuole membrane; Peripheral membrane protein
  Function: Functions as an E3 ubiquitin-protein ligase. Binds phospholipid vesicles containing phosphatidylinositol 3-phosphate.
Member: E3 ubiquitin-protein ligase hel2, gene SPCC1223.01, UniProt Q76PD2, EC 2.3.2.27
  S-ubiquitinyl-[E2 ubiquitin-conjugating enzyme]-L-cysteine + [acceptor protein]-L-lysine = [E2 ubiquitin-conjugating enzyme]-L-cysteine + N(6)-ubiquitinyl-[acceptor protein]-L-lysine.
  Location: Cytoplasm
  Function: E3 ubiquitin-protein ligase that plays a key role in the ribosome quality control (RQC), a pathway that takes place when a ribosome has stalled during translation, leading to degradation of nascent peptide chains. Activated when ribosomes are stalled within an mRNA following translation of prematurely polyadenylated mRNAs. Acts as a ribosome collision sensor: specifically recognizes and binds collided ribosome and ubiquitinates the 40S ribosomal proteins rps20/uS10 and rps3/uS3. Catalyzes 'Lys-63'-linked polyubiquitination of rps20/uS10, promoting recruitment of the RQT (ribosome quality control trigger) complex, which drives the disassembly of stalled ribosomes, followed by degradation of nascent peptides.
  Evidence for the pathway: by similarity
Member: E3 ubiquitin-protein ligase brl1, gene brl1, UniProt Q1MTQ0, EC 2.3.2.27
  S-ubiquitinyl-[E2 ubiquitin-conjugating enzyme]-L-cysteine + [acceptor protein]-L-lysine = [E2 ubiquitin-conjugating enzyme]-L-cysteine + N(6)-ubiquitinyl-[acceptor protein]-L-lysine.
  Location: Nucleus
Member: E3 ubiquitin-protein ligase brl2, gene brl2, UniProt O74563, EC 2.3.2.27
  S-ubiquitinyl-[E2 ubiquitin-conjugating enzyme]-L-cysteine + [acceptor protein]-L-lysine = [E2 ubiquitin-conjugating enzyme]-L-cysteine + N(6)-ubiquitinyl-[acceptor protein]-L-lysine.
  Location: Nucleus
Member: BTB/POZ domain-containing protein 1, gene btb1, UniProt O74881
  Function: Probable substrate-specific adapter of an E3 ubiquitin-protein ligase complex which mediates the ubiquitination and subsequent proteasomal degradation of target proteins.
Member: BTB/POZ domain-containing protein 2, gene btb2, UniProt O74778
  Location: Cytoplasm. Nucleus
  Function: Probable substrate-specific adapter of an E3 ubiquitin-protein ligase complex which mediates the ubiquitination and subsequent proteasomal degradation of target proteins.
Member: BTB/POZ domain-containing protein 3, gene btb3, UniProt Q10225
  Location: Cytoplasm
  Function: Probable substrate-specific adapter of an E3 ubiquitin-protein ligase complex which mediates the ubiquitination and subsequent proteasomal degradation of target proteins.
Member: Cell division cycle protein cdt2, gene cdt2, UniProt Q10990
  Location: Nucleus
  Function: Substrate-specific adapter of a DCX (DDB1-CUL4-X-box) E3 ubiquitin-protein ligase complex required for DNA replication during mitosis and meiosis. The DCX(DTL) complex, also named CRL4(CDT2) complex, mediates the polyubiquitination and subsequent degradation of cdt1 and spd1. Involved in the regulation of mitotic and pre-meiotic S-phase progression.
Member: Cullin-1, gene cul1, UniProt O13790
  Location: Cytoplasm
  Function: Core component of multiple cullin-RING-based SCF (SKP1-CUL1-F-box protein) E3 ubiquitin-protein ligase complexes, which mediate the ubiquitination of target proteins. The functional specificity of the SCF complex depends on the F-box protein as substrate recognition component. SCF(pop1-pop2) is required for the maintenance of ploidy and directs ubiquitination of cig2.
Member: Cullin-3, gene cul3, UniProt Q09760
  Location: Cytoplasm
  Function: Probable core component of multiple cullin-RING-based BC3B (BTB-CUL3-BTB) E3 ubiquitin-protein ligase complexes which mediate the ubiquitination and subsequent proteasomal degradation of target proteins. As a scaffold protein may contribute to catalysis through positioning of the substrate and the ubiquitin-conjugating enzyme. The functional specificity of the BC3B complex depends on the substrate recognition component (By similarity). Involved in ubiquitin-mediated degradation of btb3.
Member: Peptidyl-prolyl cis-trans isomerase cyp8, gene cyp8, UniProt Q09928, EC 2.3.2.27, 5.2.1.8
  [protein]-peptidylproline (omega=180) = [protein]-peptidylproline (omega=0) [RHEA:16237]
  S-ubiquitinyl-[E2 ubiquitin-conjugating enzyme]-L-cysteine + [acceptor protein]-L-lysine = [E2 ubiquitin-conjugating enzyme]-L-cysteine + N(6)-ubiquitinyl-[acceptor protein]-L-lysine.
  Location: Nucleus
  Function: May catalyze the cis-trans isomerization of proline imidic peptide bonds in oligopeptides thereby assisting the folding of proteins. May also function as a chaperone, playing a role in intracellular transport of proteins. May also have a protein ubiquitin ligase activity acting as an E3 ubiquitin protein ligase or as a ubiquitin-ubiquitin ligase promoting elongation of ubiquitin chains on proteins.
  Evidence for the pathway: by similarity
Member: E3 ubiquitin-protein ligase dbl4, gene dbl4, UniProt Q9P3U4, EC 2.3.2.31
  [E2 ubiquitin-conjugating enzyme]-S-ubiquitinyl-L-cysteine + [acceptor protein]-L-lysine = [E2 ubiquitin-conjugating enzyme]-L-cysteine + [acceptor protein]-N(6)-ubiquitinyl-L-lysine.
  Location: Cytoplasm. Nucleus
  Function: Probable ubiquitin-protein ligase involved in the degradation-related ubiquitination of histones. Contributes to the post-translational regulation of histone protein levels by polyubiquitination of excess histones for subsequent degradation.
  Evidence for the pathway: curator inference
Member: DNA damage-binding protein 1, gene ddb1, UniProt O13807
  Location: Nucleus
  Function: Component of an E3 ubiquitin-protein ligase that includes cul4 (By similarity). Required for ubiquitination and the subsequent degradation of the DNA replication licensing factor cdt1 and of the ribonucleotide reductase inhibitor spd1. Also required for transcription-coupled nucleotide excision repair.
Member: ERAD-associated E3 ubiquitin-protein ligase doa10, gene doa10, UniProt O60103, EC 2.3.2.27
  S-ubiquitinyl-[E2 ubiquitin-conjugating enzyme]-L-cysteine + [acceptor protein]-L-lysine = [E2 ubiquitin-conjugating enzyme]-L-cysteine + N(6)-ubiquitinyl-[acceptor protein]-L-lysine.
  Location: Endoplasmic reticulum membrane; Multi-pass membrane protein
Member: DSC E3 ubiquitin ligase complex subunit 1, gene dsc1, UniProt O43085, EC 2.3.2.27
  S-ubiquitinyl-[E2 ubiquitin-conjugating enzyme]-L-cysteine + [acceptor protein]-L-lysine = [E2 ubiquitin-conjugating enzyme]-L-cysteine + N(6)-ubiquitinyl-[acceptor protein]-L-lysine.
  Location: Endoplasmic reticulum membrane; Multi-pass membrane protein. Golgi apparatus membrane; Multi-pass membrane protein
Member: DSC E3 ubiquitin ligase complex subunit 2, gene dsc2, UniProt Q9UTK7, EC 2.3.2.27
  S-ubiquitinyl-[E2 ubiquitin-conjugating enzyme]-L-cysteine + [acceptor protein]-L-lysine = [E2 ubiquitin-conjugating enzyme]-L-cysteine + N(6)-ubiquitinyl-[acceptor protein]-L-lysine.
  Location: Golgi apparatus membrane; Multi-pass membrane protein
Member: DSC E3 ubiquitin ligase complex subunit 3, gene dsc3, UniProt Q9HE10
  Location: Endoplasmic reticulum membrane; Multi-pass membrane protein. Golgi apparatus membrane; Multi-pass membrane protein
  Function: Component of the DSC E3 ubiquitin ligase complex which is required for the sre1 transcriptional activator proteolytic cleavage to release the soluble transcription factor from the membrane in low oxygen or sterol conditions. The complex also plays an important role in the multivesicular body (MVB) pathway and functions in a post-endoplasmic reticulum pathway for protein degradation.
Member: DSC E3 ubiquitin ligase complex subunit 4, gene dsc4, UniProt O14175
  Location: Endoplasmic reticulum membrane; Multi-pass membrane protein. Golgi apparatus membrane; Multi-pass membrane protein
  Function: Component of the DSC E3 ubiquitin ligase complex which is required for the sre1 transcriptional activator proteolytic cleavage to release the soluble transcription factor from the membrane in low oxygen or sterol conditions. The complex also plays an important role in the multivesicular body (MVB) pathway and functions in a post-endoplasmic reticulum pathway for protein degradation.
Member: F-box DNA helicase protein 1, gene fbh1, UniProt Q9USU3, EC 5.6.2.4
  Couples ATP hydrolysis with the unwinding of duplex DNA by translocating in the 3'-5' direction.
  ATP + H2O = ADP + phosphate + H(+) [RHEA:13065]
  Cofactors: Mg(2+), Mn(2+)
  Location: Cytoplasm. Nucleus
  Function: Involved in ATP-dependent DNA-unwinding in a 3' to 5' direction, and ATP-ase activities stimulated by the single-stranded DNA-binding protein ssb1. Essential for viability and normal growth of stationary phase cells and in the absence of either srs2 or rqh1 DNA helicase (PubMed:16135799, PubMed:9228070). Involved in DNA recombination repair of strand breaks and stalled or collapsed replication forks, on the rhp51-dependent pathway: promotes rhp51 filament dissolution from stalled forks, thereby inhibiting homologous recombination and preventing excessive recombination (PubMed:16135800, PubMed:19546232). Ubiquitination and DNA helicase activities are essential for controlling rhp51-dependent recombination in the absence of rad22. Plays a role in the processing of toxic recombination intermediates. Promotes proper chromosome segregation (PubMed:16135799, PubMed:16135800, PubMed:19546232, PubMed:9228070).
Member: E3 ubiquitin-protein ligase gid2, gene gid2, UniProt O59668, EC 2.3.2.27
  S-ubiquitinyl-[E2 ubiquitin-conjugating enzyme]-L-cysteine + [acceptor protein]-L-lysine = [E2 ubiquitin-conjugating enzyme]-L-cysteine + N(6)-ubiquitinyl-[acceptor protein]-L-lysine.
  Location: Cytoplasm. Nucleus
  Evidence for the pathway: by similarity
Member: GID complex subunit 9, gene gid9, UniProt Q9URU9, EC 2.3.2.27
  S-ubiquitinyl-[E2 ubiquitin-conjugating enzyme]-L-cysteine + [acceptor protein]-L-lysine = [E2 ubiquitin-conjugating enzyme]-L-cysteine + N(6)-ubiquitinyl-[acceptor protein]-L-lysine.
  Location: Cytoplasm. Nucleus
  Function: Component of the GID E3 ligase complex recruiting N termini and catalyzing ubiquitination of proteins targeted for degradation. GID E3 is regulated through assembly with interchangeable N-degron-binding substrate receptors induced by distinct environmental perturbations. Required for the adaptation to the presence of glucose in the growth medium; mediates in association with the substrate receptor VID24/GID4 the degradation of enzymes involved in gluconeogenesis when cells are shifted to glucose-containing medium.
  Evidence for the pathway: by similarity
Member: ERAD-associated E3 ubiquitin-protein ligase hrd1, gene hrd1, UniProt O74757, EC 2.3.2.27
  S-ubiquitinyl-[E2 ubiquitin-conjugating enzyme]-L-cysteine + [acceptor protein]-L-lysine = [E2 ubiquitin-conjugating enzyme]-L-cysteine + N(6)-ubiquitinyl-[acceptor protein]-L-lysine.
  Location: Endoplasmic reticulum membrane; Multi-pass membrane protein
Member: E3 ubiquitin-protein ligase itt1, gene itt1, UniProt Q9US46, EC 2.3.2.31
  [E2 ubiquitin-conjugating enzyme]-S-ubiquitinyl-L-cysteine + [acceptor protein]-L-lysine = [E2 ubiquitin-conjugating enzyme]-L-cysteine + [acceptor protein]-N(6)-ubiquitinyl-L-lysine.
  Location: Cytoplasm. Nucleus
  Evidence for the pathway: by similarity
Member: Ubiquitin-conjugating enzyme spm2, gene mms2, UniProt O74983
  Location: Cytoplasm, cytosol. Nucleus
  Function: Promotes the template-switching (TS) branch of the DNA damage tolerance (DDT) pathway (also known as the post-replication repair (PRR) pathway), that bypasses replication-blocking lesions without removing them. Together with ubiquitin-protein ligase rad8 and ubiquitin-conjugating enzyme ubc13, synthesizes 'Lys-63'-linked polyubiquitin chains on monoubiquitinated PCNA, to promote template-switching to the newly synthesized sister chromatid for error-free synthesis past the DNA lesion.
  Evidence for the pathway: by similarity
Member: Probable E3 ubiquitin-protein ligase mug30, gene mug30, UniProt O94275, EC 2.3.2.26
  S-ubiquitinyl-[E2 ubiquitin-conjugating enzyme]-L-cysteine + [acceptor protein]-L-lysine = [E2 ubiquitin-conjugating enzyme]-L-cysteine + N(6)-ubiquitinyl-[acceptor protein]-L-lysine.
  Location: Cytoplasm, cytoskeleton, microtubule organizing center, spindle pole body
Member: Peroxisome biogenesis factor 10, gene pas4, UniProt Q9UUF0, EC 2.3.2.27
  S-ubiquitinyl-[E2 ubiquitin-conjugating enzyme]-L-cysteine + [acceptor protein]-L-lysine = [E2 ubiquitin-conjugating enzyme]-L-cysteine + N(6)-ubiquitinyl-[acceptor protein]-L-lysine.
  Regulation: The E3 ubiquitin-protein ligase activity is stimulated by PEX12.
  Location: Peroxisome membrane; Multi-pass membrane protein
  Evidence for the pathway: by similarity
Member: Cullin-4, gene pcu4, UniProt O14122
  Location: Cytoplasm. Nucleus. Chromosome
  Function: Required, indirectly, for activation of ribonucleotide reductase through the degradation of the protein spd1, thereby supplying deoxyribonucleotides for DNA replication and repair. Also has a role as a scaffold for assembling ubiquitin ligases (PubMed:12695334). Component of the Clr4 methyltransferase complex (ClrC) which contributes to the establishment of heterochromatin by specifically methylating histone H3 to form H3K9me (PubMed:16024659, PubMed:16127433, PubMed:18345014). ClrC preferentially ubiquitylates H3K14 and ClrC-mediated H3 ubiquitination promotes clr4 methyltransferase activity for the methylation of H3K9 (PubMed:31468675). H3K9me represents a specific tag for epigenetic transcriptional repression by recruiting swi6/HP1 to methylated histones which leads to transcriptional silencing within centromeric heterochromatin, telomeric regions and at the silent mating-type loci (PubMed:16024659).
Member: Peroxisome assembly protein 12, gene pex12, UniProt Q8TFH8
  Location: Peroxisome membrane; Multi-pass membrane protein
  Function: Component of a retrotranslocation channel required for peroxisome organization by mediating export of the PEX5 receptor from peroxisomes to the cytosol, thereby promoting PEX5 recycling. The retrotranslocation channel is composed of PEX2, PEX10 and PEX12; each subunit contributing transmembrane segments that coassemble into an open channel that specifically allows the passage of PEX5 through the peroxisomal membrane. PEX12 also regulates PEX5 recycling by activating the E3 ubiquitin-protein ligase activity of PEX10. When PEX5 recycling is compromised, PEX12 stimulates PEX10-mediated polyubiquitination of PEX5, leading to its subsequent degradation.
  Evidence for the pathway: by similarity
Member: Ubiquitin-conjugating enzyme E2 enzyme activator pex22, gene pex22, UniProt C6Y4B2
  Location: Peroxisome membrane; Single-pass membrane protein; Cytoplasmic side
  Function: Assists in the ubiquitination of peroxisomal proteins by anchoring ubiquitin-conjugating enzyme E2 pex4 to the peroxisomal membrane. Also stimulates pex4 enzymatic activity.
  Evidence for the pathway: by similarity
Member: Ubiquitin-conjugating enzyme E2 pex4, gene pex4, UniProt Q9P6I1, EC 2.3.2.23
  S-ubiquitinyl-[E1 ubiquitin-activating enzyme]-L-cysteine + [E2 ubiquitin-conjugating enzyme]-L-cysteine = [E1 ubiquitin-activating enzyme]-L-cysteine + S-ubiquitinyl-[E2 ubiquitin-conjugating enzyme]-L-cysteine.
  Location: Peroxisome membrane; Peripheral membrane protein; Cytoplasmic side
  Evidence for the pathway: by sequence model
Member: F-box protein pof13, gene pof13, UniProt O94334
  Location: Cytoplasm
Member: F-box protein pof15, gene pof15, UniProt Q9HDX6
  Function: Probable substrate recognition component of a SCF (SKP1-CUL1-F-box protein) E3 ubiquitin-protein ligase complex that mediates the ubiquitination and subsequent proteasomal degradation of target proteins.
Member: Pre-mRNA-processing factor 19, gene prp19, UniProt O14011, EC 2.3.2.27
  S-ubiquitinyl-[E2 ubiquitin-conjugating enzyme]-L-cysteine + [acceptor protein]-L-lysine = [E2 ubiquitin-conjugating enzyme]-L-cysteine + N(6)-ubiquitinyl-[acceptor protein]-L-lysine.
  Location: Nucleus
  Evidence for the pathway: by similarity
Member: E3 ubiquitin-protein ligase ptr1, gene ptr1, UniProt O13834, EC 2.3.2.26
  S-ubiquitinyl-[E2 ubiquitin-conjugating enzyme]-L-cysteine + [acceptor protein]-L-lysine = [E2 ubiquitin-conjugating enzyme]-L-cysteine + N(6)-ubiquitinyl-[acceptor protein]-L-lysine.
  Location: Nucleus
  Function: Probable ubiquitin ligase protein involved in mRNA export. E3 ubiquitin ligase proteins mediate ubiquitination and subsequent proteasomal degradation of target proteins. Probably participates in mRNA export from the nucleus by regulating the transport of hnRNP proteins such as rae1.
Member: Ubiquitin-activating enzyme E1 1, gene ptr3, UniProt O94609, EC 6.2.1.45
  ATP + ubiquitin + [E1 ubiquitin-activating enzyme]-L-cysteine = AMP + diphosphate + S-ubiquitinyl-[E1 ubiquitin-activating enzyme]-L-cysteine. PMID:23416107, PMID:39143218
  Regulation: Ubiquitin transfer between the E1 ubiquitin-activating enzyme ptr3 and E2 ubiquitin-conjugating enzyme ubc4 is enhanced by the presence of magnesium and ATP, or adenylated ubiquitin.
  Location: Cytoplasm. Nucleus
  Function: E1 ubiquitin-activating enzyme that catalyzes the first step in ubiquitin conjugation to mark cellular proteins for degradation through the ubiquitin-proteasome system (PubMed:23416107, PubMed:39143218). Activates ubiquitin by first adenylating its C-terminal glycine residue with ATP, and thereafter linking this residue to the side chain of a cysteine residue in E1, yielding a ubiquitin-E1 thioester and free AMP (PubMed:23416107, PubMed:39143218).
  Evidence for the pathway: experimental (PMID:23416107, PMID:39143218)
Member: E3 ubiquitin-protein ligase pub1, gene pub1, UniProt Q92462, EC 2.3.2.26
  S-ubiquitinyl-[E2 ubiquitin-conjugating enzyme]-L-cysteine + [acceptor protein]-L-lysine = [E2 ubiquitin-conjugating enzyme]-L-cysteine + N(6)-ubiquitinyl-[acceptor protein]-L-lysine.
  Location: Membrane; Peripheral membrane protein. Cytoplasm
  Function: E3 ubiquitin-protein ligase which accepts ubiquitin from an E2 ubiquitin-conjugating enzyme in the form of a thioester and then directly transfers the ubiquitin to targeted substrates. Regulates ubiquitination of cdc25.
Member: E3 ubiquitin-protein ligase pub2, gene pub2, UniProt Q9UTG2, EC 2.3.2.26
  S-ubiquitinyl-[E2 ubiquitin-conjugating enzyme]-L-cysteine + [acceptor protein]-L-lysine = [E2 ubiquitin-conjugating enzyme]-L-cysteine + N(6)-ubiquitinyl-[acceptor protein]-L-lysine. PMID:39143218
  Location: Membrane; Peripheral membrane protein. Cytoplasm
  Evidence for the pathway: experimental (PMID:39143218)
Member: E3 ubiquitin-protein ligase pub3, gene pub3, UniProt O14326, EC 2.3.2.26
  S-ubiquitinyl-[E2 ubiquitin-conjugating enzyme]-L-cysteine + [acceptor protein]-L-lysine = [E2 ubiquitin-conjugating enzyme]-L-cysteine + N(6)-ubiquitinyl-[acceptor protein]-L-lysine.
Member: DNA-dependent ATPase/E3 ubiquitin-protein ligase rad8, gene rad8, UniProt P36607, EC 2.3.2.27, 3.6.4.-
  S-ubiquitinyl-[E2 ubiquitin-conjugating enzyme]-L-cysteine + [acceptor protein]-L-lysine = [E2 ubiquitin-conjugating enzyme]-L-cysteine + N(6)-ubiquitinyl-[acceptor protein]-L-lysine.
  ATP + H2O => ADP + phosphate + H(+) [RHEA:13065]
  Cofactors: Mg(2+), Mn(2+), Ca(2+)
  Location: Cytoplasm. Nucleus
  Function: Promotes two parallel branches of the DNA damage tolerance (DDT) pathway (also known as the post-replication repair (PRR) pathway) that bypass replication-blocking lesions without removing them; the translesion DNA synthesis (TLS) branch and the template-switching (TS) branch.
  Evidence for the pathway: by similarity
Member: E3 ubiquitin-protein ligase rbx1, gene rbx1, UniProt O13959, EC 2.3.2.27
  S-ubiquitinyl-[E2 ubiquitin-conjugating enzyme]-L-cysteine + [acceptor protein]-L-lysine = [E2 ubiquitin-conjugating enzyme]-L-cysteine + N(6)-ubiquitinyl-[acceptor protein]-L-lysine. PMID:31468675
  Location: Cytoplasm. Nucleus
  Function: Component of E3 ubiquitin ligase SCF complexes, which mediate the ubiquitination and subsequent proteasomal degradation of target proteins (PubMed:12167173). Seems to recruit the E2 ubiquitination enzyme, like UBC3/CDC34, to the complex and brings it into close proximity to the substrate (PubMed:12167173). E3 ubiquitin-protein ligase component of the rik1-associated E3 ubiquitin ligase complex: catalyzes histone H3 'Lys-14' monoubiquitination (H3K14ub), an epigenetic tag required for histone H3K9 methylation (PubMed:16024659, PubMed:31468675). H3K9me represents a specific tag for epigenetic transcriptional repression by recruiting swi6/HP1 to methylated histones which leads to transcriptional silencing within centromeric heterochromatin, telomeric regions and at the silent mating-type loci (PubMed:12167173, PubMed:31468675).
  Evidence for the pathway: experimental (PMID:31468675)
Member: E3 ubiquitin-protein ligase complex slx8-rfp subunit rfp1, gene rfp1, UniProt O13826, EC 2.3.2.27
  S-ubiquitinyl-[E2 ubiquitin-conjugating enzyme]-L-cysteine + [acceptor protein]-L-lysine = [E2 ubiquitin-conjugating enzyme]-L-cysteine + N(6)-ubiquitinyl-[acceptor protein]-L-lysine.
  Location: Nucleus
  Function: Mediates ubiquitination and subsequent desumoylation/degradation of sumoylated proteins and proteins containing SUMO-like domains (PubMed:17762865, PubMed:17762864, PubMed:17502373, PubMed:28552615). Involved in maintaining genome stability where it acts in the cellular response to DNA damage (PubMed:17762865). Has a role in meiosis (PubMed:16303567).
Member: E3 ubiquitin-protein ligase complex slx8-rfp subunit rfp2, gene rfp2, UniProt Q9UT72, EC 2.3.2.27
  S-ubiquitinyl-[E2 ubiquitin-conjugating enzyme]-L-cysteine + [acceptor protein]-L-lysine = [E2 ubiquitin-conjugating enzyme]-L-cysteine + N(6)-ubiquitinyl-[acceptor protein]-L-lysine.
  Location: Nucleus
  Function: Mediates ubiquitination and subsequent desumoylation/degradation of sumoylated proteins and proteins containing SUMO-like domains (PubMed:17762865, PubMed:17762864, PubMed:17502373, PubMed:28552615). Involved in maintaining genome stability where it acts in the cellular response to DNA damage (PubMed:17762865).
Member: Postreplication repair E3 ubiquitin-protein ligase rad18, gene rhp18, UniProt O74747, EC 2.3.2.27
  S-ubiquitinyl-[E2 ubiquitin-conjugating enzyme]-L-cysteine + [acceptor protein]-L-lysine = [E2 ubiquitin-conjugating enzyme]-L-cysteine + N(6)-ubiquitinyl-[acceptor protein]-L-lysine.
  Location: Nucleus
  Function: Together with the E2 ubiquitin conjugating enzyme rhp6/ubc2, monoubiquitinates pcn1/PCNA on 'Lys-164' to promote two parallel branches of the DNA damage tolerance (DDT) pathway (also known as the post-replication repair (PRR) pathway) that bypasses replication-blocking lesions without removing them; monoubiquitination promotes the translesion synthesis (TLS) pathway and leads to the recruitment of translesion polymerases for lesion bypass, whereas further polyubiquitination of PCNA promotes template-switching (TS) to the newly synthesized sister chromatid for synthesis past the lesion (By similarity).
  Evidence for the pathway: by similarity
Member: Ubiquitin-conjugating enzyme E2 2, gene rhp6, UniProt P23566, EC 2.3.2.23
  S-ubiquitinyl-[E1 ubiquitin-activating enzyme]-L-cysteine + [E2 ubiquitin-conjugating enzyme]-L-cysteine = [E1 ubiquitin-activating enzyme]-L-cysteine + S-ubiquitinyl-[E2 ubiquitin-conjugating enzyme]-L-cysteine.
  Location: Cytoplasm. Nucleus
  Function: E2 ubiquitin-conjugating enzyme that accepts ubiquitin from the ubiquitin-activating enzyme E1 and transfers it to a E3 ubiquitin-protein ligase (By similarity). Component of the histone H2B ubiquitin ligase complex (HULC) which plays a role in transcription regulation by catalyzing the monoubiquitination of histone H2B to form H2BK123ub1 (PubMed:17363370). H2BK123ub1 gives a specific tag for epigenetic transcriptional activation and is also a prerequisite for H3K4me and H3K79me formation (PubMed:17363370). Together with the E3 enzyme rhp18, monoubiquitinates pcn1/PCNA on 'Lys-164', to promote two parallel branches of the DNA damage tolerance (DDT) pathway (also known as the post-replication repair (PRR) pathway) that bypasses replication-blocking lesions without removing them; PCNA monoubiquitination promotes the translesion synthesis (TLS) pathway and leads to the recruitment of translesion polymerases for lesion bypass, whereas further PCNA polyubiquitination promotes template-switching (TS) to the newly synthesized sister chromatid for synthesis past the lesion (By similarity). Also involved in the N-end rule-dependent protein degradation and in sporulation (By similarity). Involved in de-repression of heterochromatin silencing; required for obr1 ubiquitination, which regulates mating-type silencing (PubMed:9710635, PubMed:12456009, PubMed:12417737, PubMed:12511578). With cut8, regulates the nuclear accumulation of the proteasome (PubMed:16096059).
  Evidence for the pathway: by sequence model
Member: E3 ubiquitin-protein ligase listerin, gene rkr1, UniProt O74349, EC 2.3.2.27
  S-ubiquitinyl-[E2 ubiquitin-conjugating enzyme]-L-cysteine + [acceptor protein]-L-lysine = [E2 ubiquitin-conjugating enzyme]-L-cysteine + N(6)-ubiquitinyl-[acceptor protein]-L-lysine.
  Location: Nucleus. Cytoplasm, cytosol
  Function: E3 ubiquitin-protein ligase component of the ribosome quality control complex (RQC), a ribosome-associated complex that mediates ubiquitination and extraction of incompletely synthesized nascent chains for proteasomal degradation. Mediates ubiquitination of proteins derived from mRNAs lacking stop codons (non-stop proteins) and other translation arrest products induced by poly-lysine sequences and tandem rare codons. Ubiquitination leads to cdc48 recruitment for extraction and degradation of the incomplete translation product. May indirectly play a role in chromatin function and transcription.
  Evidence for the pathway: by similarity
Member: E3 ubiquitin-protein ligase complex slx8-rfp subunit slx8, gene slx8, UniProt P87176, EC 2.3.2.27
  S-ubiquitinyl-[E2 ubiquitin-conjugating enzyme]-L-cysteine + [acceptor protein]-L-lysine = [E2 ubiquitin-conjugating enzyme]-L-cysteine + N(6)-ubiquitinyl-[acceptor protein]-L-lysine.
  Location: Nucleus
  Function: Mediates ubiquitination and subsequent desumoylation/degradation of sumoylated proteins and proteins containing SUMO-like domains (PubMed:17762865, PubMed:17762864, PubMed:28552615). Involved in maintaining genome stability where it acts in the cellular response to DNA damage (PubMed:17762865).
Member: Ubiquitin-conjugating enzyme E2 1, gene ubc1, UniProt O74810, EC 2.3.2.23
  S-ubiquitinyl-[E1 ubiquitin-activating enzyme]-L-cysteine + [E2 ubiquitin-conjugating enzyme]-L-cysteine = [E1 ubiquitin-activating enzyme]-L-cysteine + S-ubiquitinyl-[E2 ubiquitin-conjugating enzyme]-L-cysteine.
  Location: Cytoplasm. Nucleus
  Function: Catalyzes the covalent attachment of ubiquitin to other proteins. Functions in degradation of misfolded or regulated proteins localized in the endoplasmic reticulum (ER) lumen or membrane via the ubiquitin-proteasome system. Cognate E2 conjugating enzyme for the HRD1 ubiquitin ligase complex, which is part of the ERAD-L and ERAD-M pathways responsible for the rapid degradation of soluble lumenal and membrane proteins with misfolded lumenal domains (ERAD-L), or ER-membrane proteins with misfolded transmembrane domains (ERAD-M).
  Evidence for the pathway: by sequence model
Member: Ubiquitin-conjugating enzyme E2-20 kDa, gene ubc11, UniProt O00103, EC 2.3.2.23
  S-ubiquitinyl-[E1 ubiquitin-activating enzyme]-L-cysteine + [E2 ubiquitin-conjugating enzyme]-L-cysteine = [E1 ubiquitin-activating enzyme]-L-cysteine + S-ubiquitinyl-[E2 ubiquitin-conjugating enzyme]-L-cysteine.
  Function: Catalyzes the covalent attachment of ubiquitin to other proteins.
  Evidence for the pathway: by sequence model
Member: Ubiquitin-conjugating enzyme E2 13, gene ubc13, UniProt O13685, EC 2.3.2.23
  S-ubiquitinyl-[E1 ubiquitin-activating enzyme]-L-cysteine + [E2 ubiquitin-conjugating enzyme]-L-cysteine = [E1 ubiquitin-activating enzyme]-L-cysteine + S-ubiquitinyl-[E2 ubiquitin-conjugating enzyme]-L-cysteine.
  Location: Cytoplasm, cytosol. Nucleus
  Evidence for the pathway: by sequence model
Member: Ubiquitin-conjugating enzyme E2 14, gene ubc14, UniProt Q9UTN8, EC 2.3.2.23
  S-ubiquitinyl-[E1 ubiquitin-activating enzyme]-L-cysteine + [E2 ubiquitin-conjugating enzyme]-L-cysteine = [E1 ubiquitin-activating enzyme]-L-cysteine + S-ubiquitinyl-[E2 ubiquitin-conjugating enzyme]-L-cysteine.
  Evidence for the pathway: by similarity
Member: Ubiquitin-conjugating enzyme E2 15, gene ubc15, UniProt Q9Y818, EC 2.3.2.23
  S-ubiquitinyl-[E1 ubiquitin-activating enzyme]-L-cysteine + [E2 ubiquitin-conjugating enzyme]-L-cysteine = [E1 ubiquitin-activating enzyme]-L-cysteine + S-ubiquitinyl-[E2 ubiquitin-conjugating enzyme]-L-cysteine.
  Evidence for the pathway: by sequence model
Member: Ubiquitin-conjugating enzyme E2 4, gene ubc4, UniProt P46595, EC 2.3.2.23
  S-ubiquitinyl-[E1 ubiquitin-activating enzyme]-L-cysteine + [E2 ubiquitin-conjugating enzyme]-L-cysteine = [E1 ubiquitin-activating enzyme]-L-cysteine + S-ubiquitinyl-[E2 ubiquitin-conjugating enzyme]-L-cysteine. PMID:39143218
  Function: E2 ubiquitin-conjugating enzyme that catalyzes the covalent attachment of ubiquitin to other proteins (PubMed:39143218). Mediates the selective degradation of short-lived and abnormal proteins (By similarity). Mediates ubiquitination of pex5 (By similarity).
  Evidence for the pathway: experimental (PMID:39143218)
Member: Ubiquitin-conjugating enzyme E2 6, gene ubc6, UniProt O42646, EC 2.3.2.23
  S-ubiquitinyl-[E1 ubiquitin-activating enzyme]-L-cysteine + [E2 ubiquitin-conjugating enzyme]-L-cysteine = [E1 ubiquitin-activating enzyme]-L-cysteine + S-ubiquitinyl-[E2 ubiquitin-conjugating enzyme]-L-cysteine.
  Location: Endoplasmic reticulum membrane
  Function: Catalyzes the covalent attachment of ubiquitin to other proteins. Functions in degradation of misfolded or regulated proteins localized in the endoplasmic reticulum (ER) lumen or membrane via the ubiquitin-proteasome system. Cognate E2 conjugating enzyme for the doa10 ubiquitin ligase complex, which is part of the ERAD-C pathway responsible for the rapid degradation of membrane proteins with misfolded cytoplasmic domains.
  Evidence for the pathway: by sequence model
Member: Ubiquitin-conjugating enzyme E2-18 kDa, gene ubc7, UniProt O00102, EC 2.3.2.23
  S-ubiquitinyl-[E1 ubiquitin-activating enzyme]-L-cysteine + [E2 ubiquitin-conjugating enzyme]-L-cysteine = [E1 ubiquitin-activating enzyme]-L-cysteine + S-ubiquitinyl-[E2 ubiquitin-conjugating enzyme]-L-cysteine.
  Function: Catalyzes the covalent attachment of ubiquitin to other proteins. Functions in degradation of misfolded or regulated proteins localized in the endoplasmic reticulum (ER) lumen or membrane via the ubiquitin-proteasome system. Cognate E2 conjugating enzyme for the doa10 ubiquitin ligase complex, which is part of the ERAD-C pathway responsible for the rapid degradation of membrane proteins with misfolded cytoplasmic domains, and of the hrd1 ubiquitin ligase complex, which is part of the ERAD-L and ERAD-M pathways responsible for the rapid degradation of soluble lumenal and membrane proteins with misfolded lumenal domains (ERAD-L), or ER-membrane proteins with misfolded transmembrane domains (ERAD-M) (By similarity). Together with hrd1, required for the degradation of the transcription factor sre1 precursor in the absence of its binding partner scp1. Has a role in the formation of chromatin structures that influence the localization of transcriptional silencing factors.
  Evidence for the pathway: by sequence model
Member: Ubiquitin-conjugating enzyme E2 8, gene ubc8, UniProt Q9P7R4, EC 2.3.2.23
  S-ubiquitinyl-[E1 ubiquitin-activating enzyme]-L-cysteine + [E2 ubiquitin-conjugating enzyme]-L-cysteine = [E1 ubiquitin-activating enzyme]-L-cysteine + S-ubiquitinyl-[E2 ubiquitin-conjugating enzyme]-L-cysteine.
  Location: Cytoplasm
  Evidence for the pathway: by sequence model
Member: E3 ubiquitin-protein ligase ubr1, gene ubr1, UniProt O60152, EC 2.3.2.27
  S-ubiquitinyl-[E2 ubiquitin-conjugating enzyme]-L-cysteine + [acceptor protein]-L-lysine = [E2 ubiquitin-conjugating enzyme]-L-cysteine + N(6)-ubiquitinyl-[acceptor protein]-L-lysine.
Member: Ubiquitin conjugation factor E4, gene ufd2, UniProt Q9HE05, EC 2.3.2.-
  Location: Cytoplasm. Nucleus
  Function: E4 ubiquitin chain-elongation enzyme specifically involved in polyubiquitin chain assembly. Binds to cdc48 and elongates mono- and diubiquitinated ERAD substrates presented by the ufd1-npl4-cdc48 (UNC) AAA ATPase complex to a chain length of 4 to 6 ubiquitin moieties. Delivers these polyubiquitinated substrates to downstream ERAD components, which target them to the proteasome. Enhances ubiquitination at 'Lys-48', but not at 'Lys-29' of the Ub moiety.
  Evidence for the pathway: by similarity
